Curated chemical-gene interactions, Comparative Toxicogenomics Database
Organism: Oncorhynchus mykiss

Effects on cell and tissue processes:
- [[arsenite affects transport] which affects basolateral part of cell] which results in decreased transport of the compound, in Jejunum (PMID 31301398)
- [arsenite affects transport] which results in decreased transport of the compound, in Jejunum (PMID 31301398)
- [arsenite affects transport] which results in increased transport of the compound, in Jejunum (PMID 31301398)

Compound: S-(2,4-dinitrophenyl)glutathione (MeSH C030190)
